cyclopropanated methoxy-meroacid ACP (1 cyclopropane ring) (cpd15984) in ModelSEED biochemistry

formula C68H129N2O8PRS, charge -1, mass 1165.0

BiGG mmeroacidcyc1ACP

Formed in:
- S-Adenosyl-L-methionine + methoxy meroacid ACP <=> S-Adenosyl-homocysteine + H+ + cyclopropanated methoxy-meroacid ACP (1 cyclopropane ring) (rxn10662)
Consumed in:
- S-Adenosyl-L-methionine + cyclopropanated methoxy-meroacid ACP (1 cyclopropane ring) <=> S-Adenosyl-homocysteine + H+ + cyclopropanated methoxy-meroacid ACP (2 cyclopropane rings) (rxn10629)